SynGO synapse annotation of Gabrg3
Organism: Mus musculus
Type: Gene Ontology causal activity model
Rationale: Paper shows that GABARs in gamma2-/- animals are again targeted to synapses after ectopic overexpression of gamma3. This shows that gamma3 is part of a synaptic GABAR that control synaptic transmission (Fig.2, 3). That this role is performed by the endogenous gamma3 subunit is illlustrated in Fig.4 that shows that gamma3 is localized to postsynaptic sites in gamma2-/- animals: "Thus, GABAA receptor clustering can be mediated by both the endogenous and the ectopic γ3 subunit, a property best seen in the absence of the γ2 subunit.". Experimental description: - Species of over-expressed gamma3 is not stated in the paper but can be traced back to PMID:1647983 and is of mouse species; "A 1.2 kb cDNA corresponding to the carboxy region of the mouse gamma3 subunit was isolated ..."
Gene products: Gabrg3

Annotated activities:
1. transmitter-gated monoatomic ion channel activity involved in regulation of postsynaptic membrane potential, enabled by Gabrg3 [PMID 10536013]
   occurs in: GABA-ergic synapse (part of cerebral cortex) [PMID 10536013]